Organism: Helicobacter pylori (strain J99 / ATCC 700824) (Campylobacter pylori J99)

Member: Apolipoprotein N-acyltransferase, gene lnt (jhp_0168), UniProt Q9ZMQ0, EC 2.3.1.269
  N-terminal S-1,2-diacyl-sn-glyceryl-L-cysteinyl-[lipoprotein] + a glycerophospholipid = N-acyl-S-1,2-diacyl-sn-glyceryl-L-cysteinyl-[lipoprotein] + a 2-acyl-sn-glycero-3-phospholipid + H(+) [RHEA:48228]
  Location: Cell inner membrane; Multi-pass membrane protein
  Evidence for the pathway: by sequence model

Pathway: lipoprotein biosynthesis (N-acyl transfer) (protein modification) in Helicobacter pylori (strain J99 / ATCC 700824) (Campylobacter pylori J99).
